ATXN3: pathway-derived functional interactions
Reactome functional interaction network. Organism: Homo sapiens.

- ATXN3 is functionally linked, without direction, to [same complex, shared input] FOXO4, PRKN, RAD23A, RAD23B, VCP.
- ATXN3 is functionally linked, without direction, to [same reaction] FOXO1, FOXO3.